Organism: Homo sapiens

Regulation collected from pathway and interaction resources:
HIF1A (Hypoxia-inducible factor 1-alpha) regulates transcription of [this gene product] [HTRIdb; PMID 19828020]

Intercellular roles and location: cell surface, intracellular, transmembrane

Target: MAMDC4
Identifier: Q6UXC1
Protein name: Apical endosomal glycoprotein